Edrophonium
Capra hircus, Comparative Toxicogenomics Database, MeSH D004491

Effects on cell and tissue processes:
- Edrophonium results in decreased cholinesterase activity, in Plasma (PMID 32795450)
